RBM22 (RNA binding motif protein 22)
Signalling relations curated in SPIKE. Organism: Homo sapiens.

- Interacts with: PRNP [PMID 18482256]; C1QBP (IP) [PMID 16713569]